Candidate Homo sapiens genes, from OCR of the figure and alias matching: MGMT, STAT3, MTOR
Candidate Mus musculus genes, from OCR of the figure and alias matching: Mgmt, Stat3, Mtor

Caption: Resveratrol (RES) crosses the blood‒brain barrier via tight junctions []. In the brain, RES inhibits NF-κB in neurons, astrocytes, and microglia. In brain cancer cells, RES exerts proapoptotic activities via influencing the cell cycle. RES induces oxidative stress, leading to autophagy. Moreover, RES influences cancer cells via various signaling mechanisms, including the PI3K/AKT/mTOR pathway, Wnt, or STAT3.
Paper: The Plant-Derived Compound Resveratrol in Brain Cancer: A Review. Terezia Kiskova, et al. Biomolecules. 2020 Jan;10(1):161. PMC7023272, F2
Pathway figure: Resveratrol (RES) crosses the blood‒brain barrier via tight junctions
